17alpha-hydroxypregnenolone,NADPH-hemoprotein reductase:oxygen oxidoreductase (21-hydroxylating)
KEGG reaction R04675

[Equation]
17alpha-Hydroxypregnenolone + [Reduced NADPH---hemoprotein reductase] + Oxygen <=> 17alpha,21-Dihydroxypregnenolone + [Oxidized NADPH---hemoprotein reductase] + H2O

[Compounds]
* H2O (C00001, H2O)
* Oxygen (C00007, O2)
* [Reduced NADPH---hemoprotein reductase] (C03024)
* [Oxidized NADPH---hemoprotein reductase] (C03161)
* 17alpha-Hydroxypregnenolone (C05138, C21H32O3)
* 17alpha,21-Dihydroxypregnenolone (C05487, C21H32O4)

[Substrate-product pairs]
* 17alpha-Hydroxypregnenolone / 17alpha,21-Dihydroxypregnenolone (RC00157)

[Pathways]
* Steroid hormone biosynthesis (map00140)

[Enzymes]
* 1.14.99.11 estradiol 6beta-monooxygenase (EC 1.14.14.16)

[Orthologs]
* steroid 21-monooxygenase (CYP21A, K00513): human CYP21A2
